Olfr434 (MGI:MGI:3030268)
GO-CAM causal activity model. Organism: Mus musculus.

Annotated activities:
- Or2a20 acts causally upstream of or within G protein-coupled receptor signaling pathway [sequence alignment: PMID 14611657]
- Or2a20 acts causally upstream of or within sensory perception of smell [sequence alignment: PMID 14611657]
- Or2a20 has olfactory receptor activity [sequence alignment: PMID 14611657]
Other statements:
- Or2a20 (located in membrane) [sequence alignment: PMID 14611657]